Disease: Childhood-onset remitting leukodystrophy
KEGG disease H02788
Category: Nervous system disease

Childhood-onset remitting leukodystrophy (CORLK) is a novel white matter disease characterized by a sudden loss of all previously acquired abilities around 1 year of age followed by almost complete recovery within 2 years. Cerebral MRI showed a pronounced demyelination that progressed for several months despite signs of clinical improvement and was followed by remyelination. It has been reported that a mutation in FBP2 associates with this disease. FBP2 encodes the muscle fructose 1,6-bisphosphatase, an enzyme involved in gluconeogenesis that is highly expressed in brain tissue.

Genes
* FBP2 (fructose-bisphosphatase 2)

Classification
* Human diseases in ICD-11 classification > 08 Diseases of the nervous system > Multiple sclerosis or other white matter disorders > 8A44  Leukodystrophies

Cross-references
* ICD-11: 8A44.3
* OMIM: 619864

References
* Gizak A et al. A novel remitting leukodystrophy associated with a variant in FBP2. Brain Commun 3:fcab036 (2021) doi:10.1093/braincomms/fcab036
